EC 4.1.2.47: (S)-hydroxynitrile lyase (BRENDA) (part 1 of 5)
Reaction: an aliphatic (S)-hydroxynitrile = cyanide + an aliphatic aldehyde or ketone
Class: Lyases > Carbon-carbon lyases > Aldehyde-lyases
Synonyms: (R)-LuHNL, (R)-Oxynitrilase, (S)-cyanohydrin producing hydroxynitrile lyase, (S)-Hb-HNL, (S)-HbHNL, (S)-HNL, (S)-Hydroxynitrile lyase, (S)-Me-HNL, (S)-MeHNL, (S)-Oxynitrilase, (S)-selective HNL, (S)-selective hydroxynitrile lyase, alpha-Hydroxynitrile lyase, EC 4.1.2.39, Hb-HNL, HbHNL, HNL, HNL1, Hydroxynitrile lyase, LuHNL, MeHNKL, MeHNL, mut-HNL1, Oxynitrilase, S-HnL, S-hydroxynitrile lyase, S-selective HnL
KEGG pathways: Biosynthesis of secondary metabolites; Cyanoamino acid metabolism
MetaCyc pathways: amygdalin and prunasin degradation; dhurrin degradation; linamarin degradation; linustatin bioactivation; lotaustralin degradation; neolinustatin bioactivation; vicianin bioactivation

Selmar, D.; Lieberei, R.; Biehl, B.; Conn, E.E. alpha-Hydroxynitrile lyase in Hevea brasiliensis and its significance for rapid cyanogenesis (1989), Physiol. Plant., 75, 97-101.
Organisms: Hevea brasiliensis
Substrates and products: 2-hydroxy-2-methylpropanenitrile -> acetone + HCN; 2-Methyl-2-hydroxybutyronitrile -> Butanone + cyanide
KM: 0.7 mM for acetone cyanohydrin; 0.8 mM for 2-Methyl-2-hydroxybutyronitrile
Source tissue: leaf
pH optimum: 5.5
Purification: partial

White, W.L.B.; Ariaz-Garzon, D.I.; McMahon, J.M.; Sayre, R.T. Cyanogenesis in Cassava. The role of hydroxynitrile lyase in root cyanide production (1998), Plant Physiol., 116, 1219-1225.
Organisms: Manihot esculenta
Protein: HNL (P52705)
Substrates and products: 2-hydroxy-2-methylpropanenitrile -> acetone + HCN (acetone cyanohydrin spontaneously decomposes to acetone and cyanide at pH above 5.0 or temperatures above 35 C)
KM: 0.93 mM for CN-
Specific activity: 119.7 µmol/min/mg
Localisation: cell wall
Source tissue: leaf; root (6% of the activity of leaves); stem (2% of the activity of leaves)
Subunits: dimer (2 * 28500, SDS-PAGE)
Molecular weight: 28500 Da (2 * 28500, SDS-PAGE); 50100 Da (gel filtration)

Lauble, H.; Decanniere, K.; Wajant, H.; F๖rster, S.; Effenberger, F. Crystallization and preliminary X-ray diffraction analysis of hydroxynitrile lyase from cassava (manihot esculenta) (1999), Acta Crystallogr. Sect. D, 55, 904-906.
Organisms: Manihot esculenta
Natural substrates and products: 2-hydroxy-2-methylpropanenitrile -> acetone + HCN

Wagner, U.G.; Hasslacher, M.; Griengl, H.; Schwab, H.; Kratky, C. Mechanism of cyanogenesis: the crystal structure of hydroxynitrile lyase from Hevea brasiliensis (1996), Structure, 4, 811-822.
Organisms: Hevea brasiliensis
Protein: HNL (P52704)
Crystal structure: crystal structure of the hydroxynitrile lyase at 1.9 A resolution. The structure belongs to the alpha/beta hydrolase superfamily. Its active site is deeply buried inside the protein, and connected to the outside by a narrow tunnel. The catalytic triade consists of residues Ser80, His235 and Asp207. By analogy with other alpha/beta hydrolases, the oxyanion hole is formed by the mainchain-NH of Cys81 and by the side-chains of Cys81 and Thr11

Effenberger, F. Synthesis and reactions of optically active cyanohydrins (1994), Angew. Chem. Int. Ed. Engl., 33, 1555-1564.
Organisms: Hevea brasiliensis
Application: synthesis of aliphatic and aromatic cyanohydrins

Foerster, S.; Roos, J.; Effenberger, F.; Wajant, H.; Sprauer, A. The first recombinent hydroxynitrile lyase in the synthesis of (S)-cyanohydrins (1996), Angew. Chem. Int. Ed. Engl., 35, 437-439.
Organisms: Manihot esculenta
Protein: HNL (P52705)
Substrates and products: cyanide + (2E)-but-2-enal -> (3S,3E)-2-hydroxypent-3-enenitrile (product: 92% enantiomeric excess); cyanide + (2E)-hex-2-enal -> (2S,3E)-2-hydroxyhept-3-enenitrile (product: 97% enantiomeric excess); cyanide + 1,3-benzodioxole-5-carbaldehyde -> (2S)-1,3-benzodioxol-5-yl(hydroxy)acetonitrile (product: 86% enantiomeric excess); cyanide + 2,2-dimethylpropanal -> (2S)-2-hydroxy-3,3-dimethylbutanenitrile (product: 94% enantiomeric excess); cyanide + 2-chlorobenzaldehyde -> (2S)-(2-chlorophenyl)(hydroxy)acetonitrile (product: 92% enantiomeric excess); cyanide + 2-methylpropanal -> (2S)-2-hydroxy-3-methylbutanenitrile (product: 95% enantiomeric excess); cyanide + 3,3-dimethylbutan-2-one -> (2S)-2-hydroxy-2,3,3-trimethylbutanenitrile (product: 78% enantiomeric excess); cyanide + 4-methoxybenzaldehyde -> (2S)-hydroxy(4-methoxyphenyl)acetonitrile (product: 98% enantiomeric excess); cyanide + 4-methylpentan-2-one -> (2S)-2-hydroxy-2,4-dimethylpentanenitrile (product: 28% enantiomeric excess); cyanide + benzaldehyde -> (S)-mandelonitrile (product: 98% enantiomeric excess); cyanide + butan-2-one -> (2S)-2-hydroxy-2-methylbutanenitrile (product: 18% enantiomeric excess); cyanide + cyclohexanecarbaldehyde -> (2S)-cyclohexyl(hydroxy)acetonitrile (product: 92% enantiomeric excess); cyanide + heptan-2-one -> (2S)-2-hydroxy-2-methylheptanenitrile (product: 92% enantiomeric excess); cyanide + hexan-2-one -> (2S)-2-hydroxy-2-methylhexanenitrile (product: 80% enantiomeric excess); cyanide + pentan-2-one -> (2S)-2-hydroxy-2-methylpentanenitrile (product: 69% enantiomeric excess); cyanide + pentanal -> (2S)-2-hydroxyhexanenitrile (product: 91% enantiomeric excess); cyanide + prop-2-enal -> (2S)-2-hydroxybut-3-enenitrile (product: 47% enantiomeric excess); cyanide + propanal -> (2S)-2-hydroxybutanenitrile (product: 91% enantiomeric excess); furan-3-carbaldehyde + HCN -> (2S)-hydroxy(furan-3-yl)ethanenitrile (product: 92% enantiomeric excess); the enzyme catalyzes enantioselective addition of HCN to aromatic, heteroaromatic and aliphatic aldehydes and ketones forming (S)-aldehyde cyanohydrins or (S)-ketone cyanohydrins; thiophene-2-carbaldehyde + HCN -> (2S)-hydroxy(thiophen-2-yl)ethanenitrile (product: 96% enantiomeric excess); thiophene-3-carbaldehyde + HCN -> (2S)-hydroxy(thiophen-3-yl)ethanenitrile (product: 98% enantiomeric excess)
Source tissue: leaf
Cloning: expression in Escherichia coli
Purification: recombinant enzyme
Names used: (S)-Hydroxynitrile lyase; MeHNL

Klempier, N.; Griengl, H. Alphatic (S)-cyanohydrins by enzyme catalyzed synthesis (1993), Tetrahedron Lett., 34, 4769-4772.
Organisms: Hevea brasiliensis
Protein: HNL (P52704)
Substrates and products: cyanide + 2,2-dimethylpropanal -> (2S)-2-hydroxy-3,3-dimethylbutanenitrile (product: 67% enantiomeric excess); cyanide + 2-methylpropanal -> (2S)-2-hydroxy-3-methylbutanenitrile (product: 81% enantiomeric excess); cyanide + 3-phenoxybenzaldehyde -> (2S)-hydroxy(3-phenoxyphenyl)acetonitrile (product: 20% enantiomeric excess); cyanide + benzaldehyde -> (S)-mandelonitrile (product: 94% enantiomeric excess); cyanide + butanal -> (2S)-2-hydroxypentanenitrile (product: 80% enantiomeric excess); cyanide + hexanal -> 2-hydroxyheptanenitrile (product: 84% enantiomeric excess); cyanide + nonanal -> 2-hydroxydecanenitrile (product: 85% enantiomeric excess); cyanide + prop-2-enal -> 2-hydroxybut-3-enenitrile (product: 84% enantiomeric excess)
Source tissue: leaf

Hughes, J.; Lakey, J.H.; Hughes, M.A. Production and characterization of a plant alpha-hydroxynitrile lyase in Escherichia coli (1997), Biotechnol. Bioeng., 53, 332-338.
Organisms: Manihot esculenta
Substrates and products: 2-hydroxy-2-methylpropanenitrile -> acetone + HCN
Inhibitors (-): PMSF
Specific activity: 240 µmol/min/mg (native enzyme); 250 µmol/min/mg (recombinant enzyme)
Post-translational modification: no glycoprotein
pH optimum: 5.5
Temperature optimum: 40 °C
Cloning: expression in Escherichia coli

Hasslacher, M.; Schall, M.; Hayn, M.; Bona, R.; Rumbold, K.; Lueckl, J.; Griengl, H.; Kohlwein, S.D.; Schwab, H. High-level intracellular expression of hydroxynitrile lyase from the tropical rubber tree Hevea brasiliensis in microbial hosts (1997), Protein Expr. Purif., 11, 61-71.
Organisms: Hevea brasiliensis
Protein: HNL (P52704)
Cloning: limitations in enzyme supply from natural resources are overcome by production of the enzyme in the microbial host systems Escherichia coli, Sachycharomyces cerevisiae, and Pichia pastoris. Expression of Hnl in the prokaryotic system leads to the formation of inclusion bodies whereas in both yeast hosts high levels of soluble protein are obtained. Highest yields are obtained in a high cell density batch fermentation of a Pichia pastoris transformant that expresses heterologous Hnl to about 50% of the soluble cytosolic protein. At a cell density of 100 g/liter cell dry weight, a volume yield of 22 g/liter of heterologous product is obtained. Attempts to produce the Hnl protein extracellularly with the yeast hosts by applying different leader peptide strategies are not successful. Immunofluorescence microscopy studies indicate that the secretion-directed heterologous Hnl protein accumulates in the plasma membrane forming aggregated clusters of inactive protein
Application: synthesis (the enzyme is a potent biocatalyst for the industrial production of chemicals)

Chueskul, S.; Chulavatnatol, M. Properties of alpha-hydroxynitrile lyase from the petiole of cassava (Manihot esculenta Crantz) (1996), Arch. Biochem. Biophys., 334, 401-405.
Organisms: Manihot esculenta
Substrates and products: 2-hydroxy-2-methylpropanenitrile -> acetone + HCN
Inhibitors (-): 2-methyl-2-butanol; 2-Methylbutyraldehyde; acetaldehyde; acetone; benzaldehyde; butanol; Chlorobutanol; ethanol; formaldehyde; isobutanol; Isobutyraldehyde; methanol; methyl ethyl ketone; Octanol; Pentanol; phenol; Propanol; propionaldehyde
KM: 4 mM for acetone cyanohydrin
Specific activity: 47.5 µmol/min/mg
Source tissue: petiole
Subunits: tetramer (4 * 25600, SDS-PAGE)
Molecular weight: 25600 Da (4 * 25600, SDS-PAGE); 102000 Da (gel filtration)
pH optimum: 5
Purification: recombinant enzyme

Wajant, H.; Foerster, S. Purification and characterization of hydroxynitrile lyase from Hevea brasiliensis (1996), Plant Sci., 115, 25-31.
Organisms: Hevea brasiliensis
Protein: HNL (P52704)
Natural substrates and products: acetone cyanohydrin -> cyanide + acetone
Inhibitors (-): diethyl dicarbonate (3 MM, 93% inhibition); diisopropyl fluorophosphate (3 mM, 96% inhibition)
KM: 115 mM for acetone cyanohydrin (pH 5.4)
Specific activity: 86.9 µmol/min/mg
Subunits: homotrimer (3 * 30000, SDS-PAGE)
Molecular weight: 30000 Da (3 * 30000, SDS-PAGE); 100000-105000 Da (gel filtration)
pH optimum: 5.3-5.7 (substrate: acetone cyanohydrin)
Names used: HbHNL

Hasslacher, M.; Schall, M.; Hayn, M.; Griengl, H.; Kohlwein, S.D.; Schwab, H. (S)-Hydroxynitrile lyase from Hevea brasiliensis (1996), Ann. N. Y. Acad. Sci., 799, 707-712.
Organisms: Hevea brasiliensis
Specific activity: expressed in Saccharomyces cerevisiae or Pichia pastoris
Purification: recombinant enzyme

Wajant, H.; Foerster, S.; Spauer, A.; Effenberger, F.; Pfizenmaier, K. Enantioselective synthesis of aliphatic (S)-cyanohydrins in organic solvents using hydroxynitrile lyase from Manihot esculenta (1996), Ann. N. Y. Acad. Sci., 799, 771-776.
Organisms: Manihot esculenta
Substrates and products: 2-Furylaldehyde + cyanide -> Furan-3-yl-hydroxyacetonitrile; 2-Pentanone + cyanide -> 3-Hydroxyhexanonitrile; 2-Thienylaldehyde + cyanide -> Hydroxythiophen-3-yl-acetonitrile; 4-Methoxybenzaldehyde + cyanide -> 4-Methoxymandelonitrile; Acetophenone + cyanide -> 3-Hydroxy-3-phenylpropionitrile; Benzaldehyde + cyanide -> (S)-Mandelonitrile; Isobutyraldehyde + cyanide -> 2-Hydroxy-3-methylbutyronitrile; n-Butyraldehyde + cyanide -> (S)-2-Hydroxyvaleronitrile
Specific activity: 86 µmol/min/mg
Source tissue: leaf
Purification: recombinant enzyme

Lauble, H.; F๖rster, S.; Miehlich, B.; Wajant, H.; Effenberger, F. Structure of hydroxynitrile lyase from Manihot esculenta in complex with substrates acetone and chloroacetone: implications for the mechanism of cyanogenesis (2001), Acta Crystallogr. Sect. D, 57, 194-200.
Organisms: Manihot esculenta
Protein: HNL (P52705)
Crystal structure: acetone-complexed crystals belong to the tetragonal space group P4(1)2(1)2 with unit-cell parameters a = 105.5 A, c = 188.5 A. Chloroacetone-complexed crystals are isomorphous to acetone-complexed crystals, with unit-cell parameters a = 105.9 A and c = 188.4 A

Hanefeld, U.; Stranzl, G.; Straathof, A.J.; Heijnen, J.J.; Bergmann, A.; Mittelbach, R.; Glatter, O.; Kratky, C. Electrospray ionization mass spectrometry, circular dichroism and SAXS studies of the (S)-hydroxynitrile lyase from Hevea brasiliensis (2001), Biochim. Biophys. Acta, 1544, 133-142.
Organisms: Hevea brasiliensis
Protein: rubber tree
Natural substrates and products: 2-hydroxy-2-methylpropanenitrile -> HCN + acetone
Substrates and products: (S)-mandelonitrile -> HCN + benzaldehyde (highly (S)-selective); 2-hydroxy-2-methylpropanenitrile -> HCN + acetone (liberation of HCN by degradation of acetone cyanohydrin is considerably faster than the consumption of HCN by the formation of (S)-mandelonitrile)
Molecular weight: 29210 Da (electrospray mass spectrometry)
pH stability: 6 (very stable above pH 6.0)
Names used: (S)-Hydroxynitrile lyase; (S)-selective hydroxynitrile lyase

Gruber, K.; Gugganig, M.; Wagner, U.G.; Kratky, C. Atomic resolution crystal structure of hydroxynitrile lyase from Hevea brasiliensis (1999), Biol. Chem., 380, 993-1000.
Organisms: Hevea brasiliensis
Natural substrates and products: 2-hydroxy-2-methylpropanenitrile -> HCN + acetone (release of HCN serves as a defense against herbivores and microbial attack of the plant)
Crystal structure: crystals obtained by sitting drop vapor diffusion, space group C222(1), unit cell dimensions a = 47.29 A, b = 106.66 A, c = 128.16 A
Application: synthesis (industrial important biocatalyst used in enantiospecific syntheses of alpha-hydroxynitriles from aldehydes and methyl-ketones)
Names used: Hb-HNL; HNL; Oxynitrilase

Yan, G.; Cheng, S.; Zhao, G.; Wu, S.; Liu, Y.; Sun, W. A single residual replacement improves the folding and stability of recombinant cassava hydroxynitrile lyase in E. coli (2003), Biotechnol. Lett., 25, 1041-1047.
Organisms: Manihot esculenta
Natural substrates and products: mandelonitrile -> HCN + benzaldehyde
Cofactors: FAD-independent
KM: 1.1 mM for mandelonitrile (pH 5.4, 25°C, mutant enzyme G113S); 1.4 mM for mandelonitrile (pH 5.4, 25°C, wild-type enzyme)
Specific activity: 35.6 µmol/min/mg (wild-type enzyme); 57.2 µmol/min/mg (mutant enzyme G113S)
Variants: G113S (enhanced thermal stability compared to wild-type enzyme, mutant enzyme retains slight higher activity than the wild-type enzyme in an acidic environment, so the mutant enzyme maybe more effective for synthesis of (S)-cyanohydrin than the wild-type enzyme)
Subunits: tetramer (4 * 29000, SDS-PAGE)
Molecular weight: 29000 Da (4 * 29000, SDS-PAGE)
pH optimum: 5.5 (mutant enzyme G113S); 5.6 (wild-type enzyme)
pH range: 4.5-6.5 (pH 4.5: about 65% of maximal activity of mutant enzyme G113S, about 60% of maximal activity of wild-type enzyme, pH 6.5: about 50% of maximal activity of mutant enzyme G113S, about 55% of maximal activity of wild-type enzyme)
Temperature optimum: 25 °C
Temperature range: 25-70 °C
Thermal stability: 45 °C (mutant enzyme and wild-type enzyme G113S are stable for 20 min at pH 5.4); 60 °C (20 min at pH 5.4, mutant enzyme G113S loses about 10% of its initial activity, wild-type enzyme loses about 20% of its initial activity. More than 50% loss of activity of wild-type enzyme after 50 min, 10% loss of activity of mutant enzyme G113 after 50 min, 75% loss of activity of wild-type enzyme after 120 min, 25% loss of activity of mutant enzyme G113 after 120 min); 65 °C (20 min at pH 5.4, mutant enzyme G113S loses about 15% of its initial activity, wild-type enzyme loses about 50% of its initial activity); 70 °C (20 min at pH 5.4, about 80% loss of activity, mutant enzyme G113S and wild-type enzyme)
Cloning: expressed in Escherichia coli BL21 (DE3)
Purification: recombinant enzyme
Names used: (S)-HNL; HNL; HNL1; Hydroxynitrile lyase; MeHNL; mut-HNL1

Bühler, H.; Effenberger, F.; Förster, S.; Roos, J.; Wajant, H. Substrate specificity of mutants of the hydroxynitrile lyase from Manihot esculenta (2003), ChemBioChem, 4, 211-216.
Organisms: Manihot esculenta
Protein: HNL (P52705)
Substrates and products: cyanide + (2E)-3-(4-hydroxyphenyl)prop-2-enal -> (2S,3E)-2-hydroxy-4-(4-hydroxyphenyl)but-3-enenitrile (product: wild-type enzyme: 95% enantiomeric excess, 80% conversion rate); cyanide + (2E)-hex-2-enal -> (2S,3E)-2-hydroxyhept-3-enenitrile (product: wild-type enzyme: 97% enantiomeric excess, 58% conversion rate); cyanide + (4-hydroxyphenyl)acetaldehyde -> (2S)-2-hydroxy-3-(4-hydroxyphenyl)propanenitrile (product: wild-type enzyme: 96% enantiomeric excess, 88% conversion rate); cyanide + 1-phenylethanone -> (2S)-2-hydroxy-2-phenylpropanenitrile (wild-type enzyme: 87% enantiomeric excess, 13% conversion rate); cyanide + 1-phenylpropan-2-one -> (2S)-2-hydroxy-2-methyl-3-phenylpropanenitrile (wild-type enzyme: 97% enantiomeric excess, 82% conversion rate); cyanide + 2-bromobenzaldehyde -> (2S)-(2-bromophenyl)(hydroxy)ethanenitrile (product: wild-type enzyme: 96% enantiomeric excess, 96% conversion rate); cyanide + 2-chlorobenzaldehyde -> (2S)-(2-chlorophenyl)(hydroxy)ethanenitrile (product: wild-type enzyme: 98% enantiomeric excess, 96% conversion rate); cyanide + 2-hydroxybenzaldehyde -> (2S)-(2-hydroxyphenyl)(hydroxy)ethanenitrile (product: wild-type enzyme: 91% enantiomeric excess, 47% conversion rate); cyanide + 3-(4-hydroxyphenyl)propanal -> (2S)-2-hydroxy-4-(4-hydroxyphenyl)butanenitrile (product: wild-type enzyme: 67% enantiomeric excess, 90% conversion rate); cyanide + 3-hydroxybenzaldehyde -> (2S)-(3-hydroxyphenyl)(hydroxy)ethanenitrile (product: wild-type enzyme: 97% enantiomeric excess, 88% conversion rate); cyanide + 4-hydroxybenzaldehyde -> (2S)-(4-hydroxyphenyl)(hydroxy)ethanenitrile (product: wild-type enzyme: 94% enantiomeric excess, 51% conversion rate); cyanide + 4-methoxybenzaldehyde -> (2S)-(4-methoxyphenyl)(hydroxy)ethanenitrile (product: wild-type enzyme: 99% enantiomeric excess, 79% conversion rate); cyanide + 4-methylbenzaldehyde -> (2S)-(4-methylphenyl)(hydroxy)ethanenitrile (product: wild-type enzyme: 99% enantiomeric excess, 50% conversion rate); cyanide + 4-phenoxybenzaldehyde -> (2S)-(4-phenoxyphenyl)(hydroxy)ethanenitrile (product: wild-type enzyme: 96% enantiomeric excess, 47% conversion rate); cyanide + 4-phenylbutan-2-one -> (2S)-2-hydroxy-2-methyl-4-phenylbutanenitrile (wild-type enzyme: 49% enantiomeric excess, 36% conversion rate); cyanide + 6-methylhept-5-en-2-one -> (2S)-2-hydroxy-2,6-dimethylhept-5-enenitrile (wild-type enzyme: 61% enantiomeric excess, 78% conversion rate); cyanide + benzaldehyde -> (S)-mandelonitrile (product: wild-type enzyme: 99% enantiomeric excess, 97% conversion rate); cyanide + decanal -> (2S)-2-hydroxyundecanenitrile (product: wild-type enzyme: 78% enantiomeric excess, 65% conversion rate); cyanide + dodecanal -> (2S)-2-hydroxytridecanenitrile (product: wild-type enzyme: 71% enantiomeric excess, 80% conversion rate); cyanide + heptan-3-one -> (2S)-2-ethyl-2-hydroxyhexanenitrile (wild-type enzyme: 46% enantiomeric excess, 14% conversion rate); cyanide + nonanal -> (2S)-2-hydroxydecanenitrile (product: wild-type enzyme: 80% enantiomeric excess, 99% conversion rate); cyanide + octan-3-one -> (2S)-2-ethyl-2-hydroxyheptanenitrile (wild-type enzyme: 61% enantiomeric excess, 24% conversion rate); cyanide + octanal -> (2S)-2-hydroxynonanenitrile (product: wild-type enzyme: 79% enantiomeric excess, 96% conversion rate); cyanide + phenylacetaldehyde -> 2-hydroxy-3-phenylpropanenitrile (product: wild-type enzyme: 98% enantiomeric excess, 99% conversion rate)
Variants: W128A (substitution of tryptophan128 by an alanine residue enlarges the entrance channel to the active site of MeHNL and thus facilitates access of sterically demanding substrates to the active site, increased conversion rate towards 3-phenoxybenzaldehyde, octan-3-one and heptan-3-one); W128C (mutation increases the specific activity towards 4-hydroxymandelonitrile of the various MeHNL mutant compared to the wild-type enzyme); W128L (mutation increases the specific activity towards 4-hydroxymandelonitrile of the various MeHNL mutant compared to the wild-type enzyme); W128Y (mutation increases the specific activity towards 4-hydroxymandelonitrile of the various MeHNL mutant compared to the wild-type enzyme)

Effenberger, F. Enzyme-catalyzed preparation and synthetic applications of optically active cyanohydrins (1999), Chimia, 53, 3-10.
Organisms: Hevea brasiliensis
Protein: rubber tree
Natural substrates and products: Acetone cyanhydrin -> Cyanide + acetone
Substrates and products: acetone cyanhydrin -> HCN + acetone (S-specific)
Subunits: x * 30000
Molecular weight: 30000 Da (x * 30000); 58000 Da
pH optimum: 5.5-6
Application: synthesis (enzyme-catalyzed preparation of optically active cyanohydrins)
Names used: HbHNL; HNL; Hydroxynitrile lyase

Effenberger, F.; Foerster, S.; Wajant, H. Hydroxynitrile lyases in stereoselective catalysis (2000), Curr. Opin. Biotechnol., 11, 532-539.
Organisms: Linum usitatissimum, Manihot esculenta
Protein: flax [Linum usitatissimum]; maniot [Manihot esculenta]
Natural substrates and products: Acetone cyanhydrin -> Cyanide + acetone [Manihot esculenta]
Substrates and products: HCN + (E)-2-butenal -> (3E)-2-hydroxypent-3-enenitrile [Manihot esculenta]; HCN + 2,2-dimethylpropanal -> 2-hydroxy-3,3-dimethylbutyronitrile [Manihot esculenta]; HCN + 2-chlorobenzaldehyde -> (2-chlorophenyl)(hydroxy)acetonitrile [Manihot esculenta]; HCN + 2-hexenal -> 2-hydroxyhept-3-enenitrile [Manihot esculenta]; HCN + 2-propenal -> 2-hydroxybut-3-enenitrile [Manihot esculenta]; HCN + 3-furylcarbaldehyde -> hydroxy(fur-3yl)acetonitrile [Manihot esculenta]; HCN + 4-methoxybenzaldehyde -> (4-methoxyphenyl) (hydroxy)acetonitrile [Manihot esculenta]; HCN + benzaldehyde -> (R)-mandelonitrile [Linum usitatissimum, Manihot esculenta]; HCN + benzene-1,2,4-tricarbaldehyde -> ? [Manihot esculenta]; HCN + isobutyraldehyde -> 2-hydroxy-3-methylbutyronitrile [Manihot esculenta]; HCN + pentanal -> 2-hydroxyhexanenitrile [Manihot esculenta]; HCN + propanal -> 2-hydroxybutanenitrile [Manihot esculenta]; HCN + thiophen-2-carbaldehyde -> hydroxy(thien-2-yl)acetonitrile [Manihot esculenta]; HCN + thiophen-3-carbaldehyde -> hydroxy(thien-3-yl)acetonitrile [Manihot esculenta]
Subunits: dimer (2 * 42000) [Linum usitatissimum]; polymer (x * 28000-30000) [Manihot esculenta]
Molecular weight: 42000 Da (2 * 42000) [Linum usitatissimum]; 82000 Da [Linum usitatissimum]; 92000-124000 Da [Manihot esculenta]
pH optimum: 5.4 [Manihot esculenta]; 5.5 [Linum usitatissimum]
Cloning: succesfully overexpressed in Escherichia coli, Saccharomyces cerevisiae and Pichia pastoris [Manihot esculenta]
Names used: (R)-LuHNL [Linum usitatissimum]; (R)-Oxynitrilase [Linum usitatissimum]; (S)-HNL [Manihot esculenta]; (S)-MeHNL [Manihot esculenta]; HNL [Linum usitatissimum, Manihot esculenta]; Hydroxynitrile lyase [Linum usitatissimum, Manihot esculenta]; LuHNL [Linum usitatissimum]

Bauer, M.; Griengl, H.; Steiner, W. Parameters influencing stability and activity of a S-hydroxynitrile lyase from Hevea brasiliensis in two-phase systems (1999), Enzyme Microb. Technol., 24, 514-522.
Organisms: Hevea brasiliensis
Substrates and products: rac-mandelonitrile -> HCN + benzaldehyde
Inhibitors (-): mandelonitrile
pH stability: 4.5 (below pH 4.5 enzyme is inactivated within a few min); 5 (half-life in stirred solution is approximately 3.5 h)
Stability: half-life at pH 5 and 20°C is halved at a concentration of 2 mM benzaldehyde and 30 mM HCN, stability decreases drastically with increasing concentrations of benzaldehyde; half-life increases linearly with enzyme concentration in the aqueous buffer as well as in a two-phase system of buffer and dibutyl ether; influence of different organic solvents and solvent mixtures on the stability in two-phase systems of aqueous buffer and organic solvent; the enzyme shows especially high stability in mixtures of methyl-tert-butylether and hexane, 40:60 and 25:75; the use of solvent mixtures with methyl-tert-butylether leads to better stability than the use of pure solvents
Organic solvents: dibutyl ether (inactivates within a few min); Ethyl acetate (inactivates within a few min); hexane (inactivates within a few min, the use of solvent mixtures with methyl-tert-butylether leads to better stability than the use of pure solvents the enzyme shows especially high stability in mixtures of methyl-tert-butylether and hexane, 40:60 and 25:75); methyl-tert-butylether (the use of solvent mixtures with methyl-tert-butylether leads to better stability than the use of pure solvents the enzyme shows especially high stability in mixtures of methyl-tert-butylether and hexane, 40:60 and 25:75)
Names used: (S)-Hydroxynitrile lyase; HbHNL; HNL

Costes, D.; Wehtje, E.; Adlercreutz, P. Hydroxynitrile lyase-catalyzed synthesis of cyanohydrins in organic solvents. Parameters influencing activity and enantiospecificity (1999), Enzyme Microb. Technol., 25, 384-391.
Organisms: Hevea brasiliensis, Manihot esculenta
Protein: rubber tree [Hevea brasiliensis]
Substrates and products: HCN + (benzyloxy)acetaldehyde -> 3-(benzyloxy)-(2S)-2-hydroxy-propanenitrile + 3-(benzyloxy)-(2R)-2-hydroxy-propanenitrile (product: 50% 3-(benzyloxy)-(2S)-2-hydroxy-propanenitrile and 50% 3-(benzyloxy)-(2R)-2-hydroxy-propanenitrile) [Hevea brasiliensis]; HCN + 2-naphthaldehyde -> (2S)-2-hydroxynaphthalen-2-yl-acetonitrile + (2R)-2-hydroxynaphthalen-2-yl-acetonitrile (product: 83% (2S)-2-hydroxynaphthalen-2-yl-acetonitrile and 17% (2R)-2-hydroxynaphthalen-2-yl-acetonitrile) [Hevea brasiliensis]; HCN + 2-naphthylacetaldehyde -> (2S)-2-hydroxy-3-naphthalen-1-yl-propionitrile + (2R)-2-hydroxy-3-naphthalen-1-yl-propionitrile (product: 84.3% (2S)-2-hydroxy-3-naphthalen-1-yl-propionitrile and 15.6% (2R)-2-hydroxy-3-naphthalen-1-yl-propionitrile) [Hevea brasiliensis]; HCN + 3-phenoxypropanal -> (2S)-2-hydroxy-4-phenoxybutanenitrile + (2S)-2-hydroxy-4-phenoxybutanenitrile (product: 95.8% (2S)-2-hydroxy-4-phenoxybutanenitrile and 4.2% (2R)-2-hydroxy-4-phenoxybutanenitrile) [Hevea brasiliensis]; HCN + 3-phenylpropionaldehyde -> (2S)-2-hydroxy-4-phenylbutanenitrile (product: 67% enantiomeric excess) [Manihot esculenta]; HCN + 3-phenylpropionaldehyde -> (2S)-2-hydroxy-4-phenylbutanenitrile (product: 89% enantiomeric excess) [Hevea brasiliensis]; HCN + acrolein -> (2S)-2-hydroxybut-3-enenitrile (product: 59% enantiomeric excess) [Manihot esculenta]; HCN + acrolein -> (2S)-2-hydroxybut-3-enenitrile (product: 92% enantiomeric ecxess) [Hevea brasiliensis]; HCN + benzaldehyde -> (S)-mandelonitrile (product: 99% enantiomeric excess) [Hevea brasiliensis, Manihot esculenta]; the enantiomeric excess of the product is optimal at pH 5.4 and at HCN concentration between 200 mM and 400 mM and clearly decreases at concentrations greater than 1.5 M. When the temperature decreases from 25°C to -5°C, the enantiomeric excess increases from 88% to 95% [Hevea brasiliensis]; When the temperature decreases from 25°C to -5°C, the enantiomeric excess increases from 67% to 74% [Manihot esculenta]
Activators (+): dibutyl ether (best solvent for HCN concentrations around 300 mM HCN concentration) [Hevea brasiliensis]
pH optimum: 5.4 (the enantiomeric excess is optimal) [Hevea brasiliensis]
Temperature range: -5-25 °C (When the temperature decreases from 25°C to -5°C, the enantiomeric excess increases from 74% to 87%) [Manihot esculenta]; -5-25 °C (when the temperature decreases from 25°C to -5°C, the enantiomeric excess increases from 88% to 95%) [Hevea brasiliensis]
pH stability: 5.4 (most stable at) [Hevea brasiliensis]
Application: synthesis (biocatalyst for the enantiospecific addition of hydrogen cyanide to aldehydes in organic solvents) [Hevea brasiliensis, Manihot esculenta]
Names used: (S)-Hb-HNL [Hevea brasiliensis]; (S)-Me-HNL [Manihot esculenta]; HNL [Hevea brasiliensis, Manihot esculenta]; Hydroxynitrile lyase [Hevea brasiliensis, Manihot esculenta]

Geyer, R.; Kartnig, T.; Griengl, H.; Steiner, W. Influence of flavonoids on the stability of an (S)-hydroxynitrile lyase from Hevea brasiliensis (2001), Food. Technol. Biotechnol., 39, 161-167.
Organisms: Hevea brasiliensis
Oxidation stability: unstable below pH 5, fivefold increase in half-life under optimal conditions by Venoruton and monohydroxyethylrutoside, 50% increase in half-life by 5-20 ng/ml rutin and 1.5-6 ng/ml by hyperoside
Application: synthesis catalyzes the industrially interesting formation of (S)-cyanohydrins from aldehydes or ketones and HCN
Names used: (S)-Hydroxynitrile lyase
Organism: rubber tree
pH Optimum: to reduce chemical background reaction, pH-values below 5 are necessary

Stranzl, G.R.; Gruber, K.; Steinkellner, G.; Zangger, K.; Schwab, H.; Kratky, C. Observation of a short, strong hydrogen bond in the active site of hydroxynitrile lyase from Hevea brasiliensis explains a large pKa shift of the catalytic base induced by the reaction intermediate (2004), J. Biol. Chem., 279, 3699-3707.
Organisms: Hevea brasiliensis
Protein: HNL (P52704)
Substrates and products: mandelonitrile -> HCN + benzaldehyde (racemic)
Inhibitors (-): thiocyanate (competitive)
pH stability: 5-10 (starts to precipitate below pH 5.0, denatures above pH 10.0)
Names used: HbHNL; HNL

Lauble, H.; Miehlich, B.; F๖rster, S.; Wajant, H.; Effenberger, F. Mechanistic aspects of cyanogenesis from active-site mutant Ser80Ala of hydroxynitrile lyase from manihot esculenta in complex with acetone cyanohydrin (2001), Protein Sci., 10, 1015-1022.
Organisms: Manihot esculenta
Substrates and products: 2-hydroxy-2-methylpropanenitrile -> HCN + acetone
KM: 169 mM for acetone cyanohydrin (mutant enzyme C81A); 174 mM for acetone cyanohydrin (wild-type enzyme)
Variants: C81A (specific activity is 93% of the wild-type value); T11A (specific activity is 24fold lower than that of the wild-type enzyme)
Crystal structure: vapor diffusion hanging drop method, crystal structure of the mutant enzyme S80A refined to an R-factor of 18.0% against diffraction data to 2.1 A resolution, determination of three-dimensional structure of the complex of mutant enzyme S80A with acetone cyanohydrin at 2.2 A resultion, refined to an R-factor of 18.7%

Lauble, H.; Miehlich, B.; Förster, S.; Kobler, C.; Wajant, H.; Effenberger, F. Structure determinants of substrate specificity of hydroxynitrile lyase from Manihot esculenta (2002), Protein Sci., 11, 65-71.
Organisms: Manihot esculenta
Protein: HNL (P52705)
Natural substrates and products: 2-hydroxy-2-methylpropanenitrile -> acetone + HCN
Substrates and products: (S)-mandelonitrile -> cyanide + benzaldehyde; 2-hydroxy-2-methylpropanenitrile -> cyanide + acetone (i.e. acetone cyanohydrin); wild-type enzyme shows very low activity with 4-hydroxymandelonitrile, activity of mutant enzyme W128A is increased 450fold compared to wild-type value (Km-value for mutant enzyme W128A is 0.625 mM)
KM: wild-type enzyme shows very low activity with 4-hydroxymandelonitrile, activity of mutant enzyme W128A is increased 450fold compared to wild-type value (Km-value for mutant enzyme W128A is 0.625 mM); 4.5 mM for (S)-mandelonitrile (pH 5.2, 23°C, mutant enzyme W128A); 30 mM for (S)-mandelonitrile (pH 5.2, 23°C, wild-type enzyme); 67 mM for 2-hydroxy-2-methylpropanenitrile (pH 5.2, 23°C, wild-type enzyme); 150 mM for 2-hydroxy-2-methylpropanenitrile (pH 5.2, 23°C, mutant enzyme W128A)
Variants: W128A (activity with the natural substrate 2-hydroxy-2-methylpropanenitrile (acetone cyanohydrin) is 70% of wild-type activity. The specific activities of MeHNL-W128A for the unnatural substrates mandelonitrile and 4-hydroxymandelonitrile are increased 9fold and 450fold, respectively, compared with the wild-type. The crystal structure of the mutant W128A substrate free form at 2.1 A resolution indicates that the W128A substitution has significantly enlarged the active-site channel entrance, and thereby explains the observed changes in substrate specificity for bulky substrates)
pH optimum: 5.2 (assay at)
Temperature optimum: 23 °C (assay at)
Crystal structure: vapor-diffusion hanging-drop method. The crystal structure of the mutant W128A substrate free form at 2.1 A resolution indicates that the W128A substitution has significantly enlarged the active-site channel entrance. The MeHNL-W128A/4-hydroxybenzaldehyde complex structure at 2.1 A resolution shows the presence of two hydroxybenzaldehyde molecules in a sandwich type arrangement in the active site with an additional hydrogen bridge to the reacting center
Cloning: expression in Escherichia coli
Names used: MeHNL